Neuroinflammation in HIV-Related Neuropathic Pain
Neuroinflammation in HIV-Related Neuropathic Pain. Huan-Jun Lu, et al. Front Pharmacol. 2021;12:653852. PMC8093869, F1

Gp120 binds to the CXCR4 receptor, and then triggers a series of downstream cellular signaling events involving TNFα/CREB/NMDAR, Wnt/β-catenin/FKN, Wnt5a/JNK/CAMKII and PLC/PKC/caspase 3 signal pathway. The interaction between neurons and microglia in response to infection induces neuropathic pain via different mechanisms. A. Stimulated by gp120, microglia up-regulate TNFα in a way of paracrine, TNFα/TNFR1 signal results in the accumulation of reactive oxygen species in mitochondria, which induced the phosphorylation of CREB triggering the pC/EBP (). C/EBP promotes recycling of NMDAR regulating the concentration of Ca2+ intracellularly (; ). B. FKN specifically expressed in neurons is upregulated by gp120, which activates microglia through CX3CR1. C. Transcription of Wnt5a is increased after gp120 application, stimulate the production of inflammatory cytokines in a paracrine fashion. Wnt5a/JNK is critical for TNFα expression, whereas Wnt5a/CaMKII is necessary for IL-1β and P2X7R is another factor predominant in driving IL-1β release. The expression of IL-6 is co-regulated by both pathways. D. Exposure of neurons to gp120 produces transient outward K+ currents in a PKC-dependent manner. The alteration of intracellular K+ homeostasis leads to neuronal apoptosis by activation of caspase-3. PLC, phospholipase C; DAG, diacylglycerol; PKC, protein kinase C; Casp 3, caspase 3; Fzd2, Frizzled family receptor 2; Ror2, receptor tyrosine kinase-like orphan receptor 2.

Automatic matches of the figure's words to Homo sapiens gene names (unchecked): FZD2, ROR2, CX3CR1, WNT5A, CXCR4, PC, CASP3
